Maltase-glucoamylase, intestinal (gene MGAM, UniProt O43451, HMDBP03069); also called Alpha-glucosidase, Glucan 1,4-alpha-glucosidase, Glucoamylase, Maltase

Organism: Homo sapiens
Type: enzyme
EC: 3.2.1.20
Location: Single-pass type II membrane protein; Apical cell membrane
General function: Involved in catalytic activity
Specific function: May serve as an alternate pathway for starch digestion when luminal alpha-amylase activity is reduced because of immaturity or malnutrition. May play a unique role in the digestion of malted dietary oligosaccharides used in food manufacturing.
Domains: Glyco_hydro_31 (PF01055), Trefoil (PF00088)

Reactions
D-Maltose + Water = alpha-D-Glucose (experimental data; R00028)
reaction R00801 (experimental data)
reaction R00802 (experimental data)
Starch + Water = alpha-D-Glucose + Starch (experimental data; R01790)
Dextrin + Water = alpha-D-Glucose + Dextrin (experimental data; R01791)
Neohancoside D+Water = D-Fructose + D-Glucose (experimental data; R06087)
Neohancoside D + Water = D-Fructose + Alpha-D-Glucose (experimental data; R06088)
reaction R06199 (experimental data)

Associated metabolites
alpha-D-Glucose; Dextrin; Glycogen; Melibiose; D-Glucose; D-Galactose; D-Maltose; Sucrose; Water; Acarbose (PMID 16359900, 16702880, 16763908, 19275550, 11752352); Miglitol (PMID 9951949, 16817895, 19818342, 11752352); Voglibose (PMID 16713439, 11752352, 19568704, 20025554, 20351564, 19281809); D-Fructose

Pathways
Carbohydrate digestion and absorption (map04973); Galactose metabolism (map00052); Glycogen synthetase deficiency (SMP00552); Glycogenosis, Type III. Cori disease, Debrancher glycogenosis (SMP00553); Glycogenosis, Type IV. Amylopectinosis, Anderson disease (SMP00554); Glycogenosis, Type VI. Hers disease (SMP00555); Mucopolysaccharidosis VI. Sly syndrome (SMP00556); Starch and sucrose metabolism (map00500); Starch and Sucrose Metabolism (SMP00058); Sucrase-isomaltase deficiency (SMP00557)

Gene Ontology
Biological process: starch catabolic process; polysaccharide digestion; small molecule metabolic process
Cellular component: integral to membrane; plasma membrane; apical plasma membrane
Function: catalytic activity; hydrolase activity; hydrolase activity, hydrolyzing o-glycosyl compounds; hydrolase activity, acting on glycosyl bonds
Molecular function: glucan 1,4-alpha-glucosidase activity; amylase activity; maltose alpha-glucosidase activity; alpha-glucosidase activity; carbohydrate binding
Process: carbohydrate metabolic process; primary metabolic process; metabolic process

References
PMID 15489334, PMID 12853948, PMID 9446624, PMID 3143729, PMID 3121301, PMID 18036614